Organism: Legionella pneumophila (strain Lens)

Sub-pathway: CMP-3-deoxy-D-manno-octulosonate from 3-deoxy-D-manno-octulosonate and CTP
Step 1 of 1: 3-deoxy-manno-octulosonate cytidylyltransferase, gene kdsB (lpl1883), UniProt Q5WVD2, EC 2.7.7.38
  3-deoxy-alpha-D-manno-oct-2-ulosonate + CTP = CMP-3-deoxy-beta-D-manno-octulosonate + diphosphate [RHEA:23448]
  Location: Cytoplasm
  Evidence for the pathway: by sequence model

Pathway: CMP-3-deoxy-D-manno-octulosonate biosynthesis (nucleotide-sugar biosynthesis) in Legionella pneumophila (strain Lens).
